# AT4G00165, bifunctional inhibitor/lipid-transfer protein/seed storage 2S albumin superfamily protein (Arabidopsis thaliana)

Lipid-related gene in the LIPID MAPS Proteome Database (LMP011205). Gene ID 828076. UniProt Q8RW93.

Alternate names: bifunctional inhibitor/lipid-transfer protein/seed storage 2S albumin superfamily protein